Ceacam19
Organism: Mus musculus

Ligands in cell-cell communication lists:
- Fstl5 (Follistatin-related protein 5): listed by LIANA mouse consensus